Candidate Homo sapiens genes, from OCR of the figure and alias matching: PAM, LRIT1, SHCBP1, LYST, IK, DYRK3

Caption: Biosynthetic pathway of anthocyanins. The construction of this pathway is based on the KEGG pathway and pertinent literature references. The red box indicated the expression of genes, and the blue box indicated the content of compounds in this pathway.
Paper: Integrated Transcriptomic and Metabolomic Analysis Reveal the Underlying Mechanism of Anthocyanin Biosynthesis in Toona sinensis Leaves. Jing Xu, et al. Int J Mol Sci. 2023 Oct;24(20). PMC10607221, F4
Pathway figure: Biosynthetic pathway of anthocyanins
